Promegestone
Alligator mississippiensis, Comparative Toxicogenomics Database, MeSH D011397

Promegestone binds to protein:
- PGR (PMID 9118873)

Interactions in context:
- Atrazine inhibits the reaction [Promegestone binds to PGR protein] (PMID 9118873)
- Chlordecone inhibits the reaction [Promegestone binds to PGR protein] (PMID 9118873)
- cyanazine inhibits the reaction [Promegestone binds to PGR protein] (PMID 9118873)
- Dicofol inhibits the reaction [Promegestone binds to PGR protein] (PMID 9118873)
